Protein targeting to the vacuolar translocon by HSP101

Organism: Plasmodium falciparum 3D7
Source: Malaria Parasite Metabolic Pathways (MPMP)

Proteins in the map:
- EXP2: PF3D7_1471100 (exported protein 2)
- Hsp101: PF3D7_1116800 (heat shock protein 101 chaperone protein ClpB2)
- PMV (EC 3.4.23.-): PF3D7_1323500 (PEXEL protease plasmepsin V)
- PTEX150: PF3D7_1436300 (translocon component PTEX150)
- Sec61: PF3D7_1346100 (protein transport protein SEC61 subunit alpha)
- Sec62: PF3D7_1438100 (secretory complex protein 62)
- Sec63: PF3D7_1318800 (translocation protein SEC63)
- SPC21 (EC 3.4.21.89): PF3D7_1331300 (signal peptidase complex catalytic subunit SEC11)
- SPC25 (EC 3.4.21.89): PF3D7_0320700 (signal peptidase complex subunit SPC2, putative)

Category: Physiology > Intracellular traffic
